# hsa-miR-4513

Organism: Homo sapiens
Source: miRTarBase
Content: experimentally tested microRNA to target interactions; genes are those of the organism named

Weak evidence from HITS-CLIP, PMID 19536157 (5):
- CYP4F11 (cytochrome P450 family 4 subfamily F member 11)
- FKRP (fukutin related protein)
- MTMR6 (myotubularin related protein 6)
- RBX1 (ring-box 1)
- SH2D5 (SH2 domain containing 5)

Weak evidence from HITS-CLIP, PMID 23313552 (1):
- CCDC71L (coiled-coil domain containing 71 like)

Weak evidence from HITS-CLIP, PMID 23824327 (31):
- BNC2 (basonuclin zinc finger protein 2)
- CD40LG (CD40 ligand)
- SSX5 (SSX family member 5)
- ZNF621 (zinc finger protein 621)
- HSPD1 (heat shock protein family D (Hsp60) member 1)
- VIPR1 (vasoactive intestinal peptide receptor 1)
- RBBP5 (RB binding protein 5, histone lysine methyltransferase complex subunit)
- MTX3 (metaxin 3)
- POLA2 (DNA polymerase alpha 2, accessory subunit)
- EIF4EBP2 (eukaryotic translation initiation factor 4E binding protein 2)
- DCP2 (decapping mRNA 2)
- RBM23 (RNA binding motif protein 23)
- IL2RA (interleukin 2 receptor subunit alpha)
- AP5M1 (adaptor related protein complex 5 subunit mu 1)
- ZNF106 (zinc finger protein 106)
- SLC25A45 (solute carrier family 25 member 45)
- HYCC2 (hyccin PI4KA lipid kinase complex subunit 2)
- TRPC4AP (transient receptor potential cation channel subfamily C member 4 associated protein)
- MED28 (mediator complex subunit 28)
- FMO4 (flavin containing dimethylaniline monoxygenase 4)
- FBXL4 (F-box and leucine rich repeat protein 4)
- UPF3A (UPF3A regulator of nonsense mediated mRNA decay)
- IL17REL (interleukin 17 receptor E like)
- MAPKAPK5 (MAPK activated protein kinase 5)
- KAT6B (lysine acetyltransferase 6B)
- MICALL1 (MICAL like 1)
- ZNF440 (zinc finger protein 440)
- ARHGAP18 (Rho GTPase activating protein 18)
- SMOC1 (SPARC related modular calcium binding 1)
- S1PR3 (sphingosine-1-phosphate receptor 3)
- CHCHD3 (coiled-coil-helix-coiled-coil-helix domain containing 3)

Weak evidence from HITS-CLIP, PMID 24906430 (2):
KIAA0040, FEM1A

Weak evidence from HITS-CLIP, PMID 27418678 (1):
GRM3

Weak evidence from HITS-CLIP, PMID 28735896 (3):
- MRNIP (MRN complex interacting protein)
- CMTM6 (CKLF like MARVEL transmembrane domain containing 6)
- KREMEN1 (kringle containing transmembrane protein 1)

Weak evidence from PAR-CLIP, PMID 20371350 (3):
- PIGP (phosphatidylinositol glycan anchor biosynthesis class P)
- KCTD15 (potassium channel tetramerization domain containing 15)
- RFC5 (replication factor C subunit 5)

Weak evidence from PAR-CLIP, PMID 21572407 (2):
FOXC1, MOB1A

Weak evidence from PAR-CLIP, PMID 22012620 (4):
DBN1, PDE4D, SCD, ZNF772

Weak evidence from PAR-CLIP, PMID 22100165 (7):
- ANTXR2 (ANTXR cell adhesion molecule 2)
- CADM2 (cell adhesion molecule 2)
- ZNF525 (zinc finger protein 525)
- AKR7A2 (aldo-keto reductase family 7 member A2)
- CMTM4 (CKLF like MARVEL transmembrane domain containing 4)
- FGF1 (fibroblast growth factor 1)
- ZNF701 (zinc finger protein 701)

Weak evidence from PAR-CLIP, PMID 22291592 (3):
- DDR2 (discoidin domain receptor tyrosine kinase 2)
- INO80B (INO80 complex subunit B)
- FLG2 (filaggrin 2)

Weak evidence from PAR-CLIP, PMID 23446348 (6):
F8A2, F8A3, GOLGA8B, LSM14A, MTPN, TOMM5

Weak evidence from PAR-CLIP, PMID 23592263 (7):
- TSC22D2 (TSC22 domain family member 2)
- YARS1 (tyrosyl-tRNA synthetase 1)
- TET3 (tet methylcytosine dioxygenase 3)
- GOLGA8A (golgin A8 family member A)
- PANK1 (pantothenate kinase 1)
- GNG5 (G protein subunit gamma 5)
- GABARAP (GABA type A receptor-associated protein)

Weak evidence from PAR-CLIP, PMID 24398324 (1):
- TXNIP (thioredoxin interacting protein)

Weak evidence from PAR-CLIP, PMID 26701625 (8):
- BRD2 (bromodomain containing 2)
- E2F6 (E2F transcription factor 6)
- ELFN2 (extracellular leucine rich repeat and fibronectin type III domain containing 2)
- KMT2D (lysine methyltransferase 2D)
- LINC01556 (long independently transcribed non-coding RNA 1556)
- MIER2 (MIER family member 2)
- NIBAN2 (niban apoptosis regulator 2)
- SERTAD2 (SERTA domain containing 2)

Weak evidence from PAR-CLIP, PMID 27292025 (4):
- FBXO33 (F-box protein 33)
- GDE1 (glycerophosphodiester phosphodiesterase 1)
- GINS2 (GINS complex subunit 2)
- MPRIP (myosin phosphatase Rho interacting protein)
